CHRM2: innate immunity interactions
Curated in InnateDB. Organism: Homo sapiens.

GRK5 phosphorylates CHRM2 (phosphorylation reaction; CHRM2 as enzyme target, GRK5 as enzyme). protein kinase assay, PMID 8288567